Enolase (gene ENO, UniProt C0MH89, HMDBP13322); also called 2-phospho-D-glycerate hydro-lyase, 2-phosphoglycerate dehydratase

Organism: Streptococcus equi subsp. zooepidemicus H70
EC: 4.2.1.11
Specific function: Catalyzes the reversible conversion of 2-phosphoglycerate into phosphoenolpyruvate. It is essential for the degradation of carbohydrates via glycolysis.
Domains: Enolase_C (PF00113), Enolase_N (PF03952)

Pathways
Biosynthesis of amino acids (map01230); Biosynthesis of secondary metabolites (map01110); Carbon metabolism (map01200); glycolysis; Glycolysis / Gluconeogenesis (map00010); Methane metabolism (map00680); Microbial metabolism in diverse environments (map01120); RNA degradation (map03018)

Gene Ontology
Biological process: glycolysis
Cellular component: cell surface; extracellular region; phosphopyruvate hydratase complex
Molecular function: magnesium ion binding; phosphopyruvate hydratase activity

References
PMID 19325880